KRT18P58 (Homo sapiens): relations recorded in Comparative Toxicogenomics Database

KRT18P58 is affected by cylindrospermopsin [PMID 24921660].